# PurR regulon

Organism: Bacillus clausii KSM-K16
Source: RegPrecise 3
Regulator type: Transcription factor
Regulation mode: repressor
Size: 26 genes in 9 operons
Method: comparative genomics reconstruction; positions are relative to the first gene's start codon

Regulated operons:
- purR-yabJ. Site: AAATACGGATGAAA-(16)-AAATATTCGGTTAT at -59 (score 8.5). Genes: purR (ABC0075): Transcriptional repressor of the purine biosinthesis, PurR family; yabJ (ABC0076): Translation initiation inhibitor, yjgF family.
- purE-purK-purB-purC-purS-purQ-purL-purF-purM-purN-purH-purD. Sites: AATGCCGAAAACAA-(16)-TTTGGTTCGTTGTT at -470 (score 6.8); AAAAACGAACAATG-(16)-AAATGTTCGACTAT at -305 (score 9). Genes: purE (ABC1024): Phosphoribosylaminoimidazole carboxylase catalytic subunit (EC 4.1.1.21); purK (ABC1025): Phosphoribosylaminoimidazole carboxylase ATPase subunit (EC 4.1.1.21); purB (ABC1026): Adenylosuccinate lyase (EC 4.3.2.2); purC (ABC1027): Phosphoribosylaminoimidazole-succinocarboxamide synthase (EC 6.3.2.6); purS (ABC1028): Phosphoribosylformylglycinamidine synthase, PurS subunit (EC 6.3.5.3); purQ (ABC1029): Phosphoribosylformylglycinamidine synthase, glutamine amidotransferase subunit (EC 6.3.5.3); purL (ABC1030): Phosphoribosylformylglycinamidine synthase, synthetase subunit (EC 6.3.5.3); purF (ABC1031): Amidophosphoribosyltransferase (EC 2.4.2.14); purM (ABC1032): Phosphoribosylformylglycinamidine cyclo-ligase (EC 6.3.3.1); purN (ABC1033): Phosphoribosylglycinamide formyltransferase (EC 2.1.2.2); purH (ABC1034): IMP cyclohydrolase (EC 3.5.4.10) / Phosphoribosylaminoimidazolecarboxamide formyltransferase (EC 2.1.2.3); purD (ABC1035): Phosphoribosylamine--glycine ligase (EC 6.3.4.13).
- xpt-ABC1444. Site: AAAGCCGAAAGATC-(16)-GGTCTTTCGGCTTT at -65 (score 7.2). Genes: xpt (ABC1443): Xanthine phosphoribosyltransferase (EC 2.4.2.22); ABC1444: Xanthine permease.
- guaC. Sites: GATCATGTATATTA-(17)-TTTTGTTCTTTTAT at -73 (score 7); ATGGGCGAATGATT-(17)-TAACATTCGTTTTT at -55 (score 8.2). Genes: guaC (ABC3216): GMP reductase (EC 1.7.1.7).
- glyA. Site: GAAACTGAATAAAA-(16)-TATCTTCCGGAAAA at -125 (score 6.4). Genes: glyA (ABC3863): Serine hydroxymethyltransferase (EC 2.1.2.1).
- pbuG. Site: GAAGACGAATAATG-(16)-CATTGTTCGTTTTT at -258 (score 8.7). Genes: pbuG (ABC0959): Hypoxanthine/guanine permease PbuG.
- purA. Site: TTATACGAATGTTG-(16)-AAATGTTCGTGTCT at -111 (score 8.1). Genes: purA (ABC4100): Adenylosuccinate synthetase (EC 6.3.4.4).
- gcvT-gcvPA-gcvPB. Site: AGAACCGAACATTC-(16)-TAATGTTAATATCC at -480 (score 6.8). Genes: gcvT (ABC2495): Aminomethyltransferase (glycine cleavage system T protein) (EC 2.1.2.10); gcvPA (ABC2494): Glycine dehydrogenase [decarboxylating] (glycine cleavage system P1 protein) (EC 1.4.4.2); gcvPB (ABC2493): Glycine dehydrogenase [decarboxylating] (glycine cleavage system P2 protein) (EC 1.4.4.2).
- ABC2870-ABC2869-ABC2868. Site: AAATCCGAACATTA-(16)-GAATGTAAAGAATT at -109 (score 7.6). Genes: ABC2870: N-acetyl-L,L-diaminopimelate deacetylase (EC 3.5.1.47); ABC2869: Membrane protein; ABC2868: Hypothetical protein.

Biological process: Purine metabolism
Effector: 5-phosphoribosyl 1-pyrophosphate
Regulator family: PurR
Regulator locus tag: ABC0075
Regulog: PurR - Bacillales
